(GlcN)1(Ino(acyl)-P)1(Man)1 (cpd21600) in ModelSEED biochemistry

KEGG G00146

Formed in:
- Dolichyl phosphate D-mannose + (GlcN)1(Ino(acyl)-P)1 <=> Dolichyl phosphate + (GlcN)1(Ino(acyl)-P)1(Man)1 (rxn31481)
Consumed in:
- Phosphatidylethanolamine + (GlcN)1(Ino(acyl)-P)1(Man)1 <=> 1,2-Diacyl-sn-glycerol + (GlcN)1(Ino(acyl)-P)1(Man)1(EtN)1(P)1 (rxn39530)